Curated chemical-gene interactions, Comparative Toxicogenomics Database
Organism: Danio rerio

Effects on cell and tissue processes:
- the compound results in increased chemosensory behavior (PMID 29499247)
- the compound results in increased positive regulation of locomotion involved in locomotory behavior (PMID 29499247)

Compound: isoquercitrin (MeSH C016527)
